Candidate Homo sapiens genes, from OCR of the figure and alias matching: DNMT3B, DNMT3A, DNMT1, TDG

Caption: DNA methylation pathway. The steps required for DNA methylation and demethylation require several enzymes to catalyze the bioprocesses. Cytosine is converted into 5-methylcytosine de novo methylation via methyl addition in carbon-5 position by DNMT3A and DNMT3B. The maintenance of the methylation status is controlled by DNMT1. A passive demethylation can occur at this stage, while active demethylation is controlled by TET enzymes that convert 5-methylcytosine into 5-hydroxymethylcytosine then into 5-formylcytosine. 5-formylcytosine can be directly converted into cytosine by TDG, or it can undergo an additional step controlled by TET and become 5-carboxylcytosine. Then catalyzed by TDG, 5-carboxylcytosine will be converted into cytosine and the methylation can start again. Figure designed with Biorender
Paper: The crosstalk between epigenetics and metabolism in the malignant cell. Adrian Bogdan Tigu, et al. Discov Oncol. 2026 Dec;17(NA). PMC13253946, F2
Pathway figure: DNA methylation pathway
